Left side:
- L-tyrosyl-[protein]: GENERIC:10136; reactive part L-tyrosine residue (CHEBI:46858)
- 2 x O2 [dioxygen]: CHEBI:15379; formula O2, charge 0; SMILES O=O
Right side:
- L-topaquinyl-[protein]: GENERIC:16601; reactive part L-topaquinone residue (CHEBI:79027)
- H2O2 [hydrogen peroxide]: CHEBI:16240; formula H2O2, charge 0; SMILES OO
- H(+) [hydron]: CHEBI:15378; formula H, charge 1; SMILES [H+]
Reaction SMILES (left to right): *N[C@@H](CC1=CC=C(O)C=C1)C(*)=O.O=O.O=O>>*N[C@@H](CC1=CC(=O)C([O-])=CC1=O)C(*)=O.[H]OO[H].[H+]
Status: approved, chemically balanced.

Literature: PMID:29498828, PMID:16519513, PMID:12134140, PMID:15234266

These participants make up RHEA:64464: L-tyrosyl-[protein] + 2 O2 = L-topaquinyl-[protein] + H2O2 + H(+)
